Mechanically-Activated Ion Channels Piezo1, Piezo2, and TRPV4 in Chondrocyte Mechanotransduction and Mechano-Therapeutics for Osteoarthritis
The Role of Mechanically-Activated Ion Channels Piezo1, Piezo2, and TRPV4 in Chondrocyte Mechanotransduction and Mechano-Therapeutics for Osteoarthritis. Winni Gao, et al. Front Cell Dev Biol. 2022;10:885224. PMC9114637, F1

Chondrocyte mechanotransduction and potential mechano-therapeutics. (A) TRPV4-mediated Mechanotransduction of Healthy Cartilage: under physiological loading (10% strain), Ca2+ ions enter through activated TRPV4 channel and promote an anabolic pathway. This leads to increased collagen II and aggrecan expression, as well as reduced expression of MMPs. Ultimately, this prevents degradation of the cartilage ECM and promotes synthesis of important ECM molecules. (B) Piezo1-mediated Mechanotransduction of OA cartilage: under injurious loading (50% strain) or inflammatory activation via IL-1α, Ca2+ enters the cell through Piezo1 channels. Activation of Piezo1 channels also triggers voltage gated Ca2+ channel opening, resulting in excess Ca2+ concentrations in the chondrocyte, activating a catabolic pathway. This will result in enhanced PIEZO1 and MMP expression, increasing mechanosensitivity of chondrocytes to mechanical loading. (C) Proposed Mechano-therapeutics: GsMTx4, an inhibitor of Piezo1, prevents Ca2+ influx in response to Piezo1 activation under injurious loading, acting to protect the chondrocytes. Verapamil, a VGCC inhibitor, further regulates Ca2+ homeostasis by preventing excess Ca2+ influx through VGCCs that activate in addition to Piezo1 channels under abnormal loading. GSK101, an agonist of TRPV4, mediates an anabolic phenotype, resulting in reduced expression of degradative enzymes, like MMP, and enhanced expression of cartilage ECM components, like collagen II and aggrecan. Combined, these therapeutics can be used to promote an anabolic pathway, decrease ECM degradation, and prevent progression of the cartilage into an OA phenotype. (Figure created using BioRender.com).

Automatic matches of the figure's words to Homo sapiens gene names (unchecked): TRPV4, ACAN, PIEZO1, IL1R1
Automatic matches of the figure's words to Mus musculus gene names (unchecked): Trpv4, Acan, Piezo1, Il1, Il1r1
